Foscarnet
Homo sapiens, Comparative Toxicogenomics Database, MeSH D017245

Foscarnet results in decreased activity of protein:
- SLC20A1 (PMID 15641067)

Interactions in context:
- Foscarnet inhibits the reaction [Phosphates results in decreased expression of AKT1 mRNA] (PMID 23308213)
- Foscarnet inhibits the reaction [Phosphates results in increased expression of DMP1 mRNA] (PMID 20185895)
- Foscarnet inhibits the reaction [beta-glycerophosphoric acid results in increased expression of PHEX mRNA] (PMID 18500657)
- Foscarnet inhibits the reaction [Phosphates results in increased expression of SLC20A1 mRNA] (PMID 23308213)
- Foscarnet inhibits the reaction [Phosphates results in increased expression of SLC20A2 mRNA] (PMID 23308213)
